Chil4 (MGI:MGI:1341098)
Organism: Mus musculus
Type: Gene Ontology causal activity model

Other statements:
- Chil4 (located in cytoplasm (part of immature neutrophil; part of bone marrow)) [PMID 15148607]
- Chil4 (located in cytoplasm (part of spleen)) [PMID 15148607]
- Chil4 (located in cytoplasm) [PMID 16966459]